# O-antigen biosynthesis locus of Escherichia coli (PUL0201)

Experimentally studied polysaccharide utilization locus (dbCAN-PUL).
Substrate: O-antigen
Direction: biosynthesis
Organism: Escherichia coli
Genome: AB812070.1, 1-13820
Loci: BAQ01872.1-BAQ01884.1
Evidence: NMR, sugar utilization assay
PMID: 26382081
CAZyme families: GT2
Paper: Structure elucidation and biosynthesis gene cluster organization of the O-antigen of Escherichia coli O170. 26382081, Carbohydr Res. 2015 Nov 19;417:11-4. doi: 10.1016/j.carres.2015.08.013. Epub 2015 Aug 28.

Enterotoxigenic Escherichia coli are causative agents of diarrhea in humans as well as animals, and E.coli O170 belongs to this virotype. Upon mild acid degradation of the lipopolysaccharide of E.coli O170, the branched O-polysaccharide chain was partially cleaved at beta-d-glactofuranosidic linkages to give multiple products, including a linear tetrasaccharide and oligomers thereof. Studies of the acid degradation products and O-deacylated lipopolysaccharide by 1D and 2D (1)H and (13)C NMR spectroscopy enabled elucidation of the following O-polysaccharide structure: Functions of genes in the O-antigen biosynthesis gene cluster were tentatively assigned and found to be in agreement with the O-polysaccharide structure.

Genes in order:

wcaM, 1-690 (+)
galF, 853-1758 (+)
wzx, 2092-3339 (+): transporter, TC 2.A.66.2.1
glf, 3351-4457 (+)
glf, 4454-5386 (+)
glf, 5370-6176 (+)
wzy, 6176-7348 (+): CAZyme, GT2_Glycos_transf_2 + GT2
wzy, 7332-8186 (+)
wzy, 8188-9105 (+)
gnd, 9167-10573 (+)
ugd, 10822-11988 (+)
wzz, 12078-13112 (+)
hisI, 13209-13820 (-)